TPP - Burkholderia
Burkholderia, RegPrecise 3

Biological process: Thiamine biosynthesis
Effector: Thiamine pyrophosphate
Regulator family: RF00059
Regulator type: RNA regulatory element
Genomes: Burkholderia mallei ATCC 23344 (4 genes); Burkholderia xenovorans LB400 (5 genes); Burkholderia vietnamiensis G4 (5 genes); Burkholderia pseudomallei K96243 (6 genes); Burkholderia cepacia AMMD (5 genes); Burkholderia phymatum STM815 (5 genes); Burkholderia sp. 383 (5 genes); Burkholderia glumae BGR1 (6 genes)

Regulated gene orthologs, most conserved first:
- thiO (Glycine oxidase ThiO (EC 1.4.3.19)): 8 of 8 genomes (BMA2730, Bxe_A0383, Bcep1808_0389, BPSL3154, Bamb_0328, Bphy_2774, Bcep18194_A3508, bglu_1g03160)
- thiS (Sulfur carrier protein ThiS): 8 of 8 genomes (BMA2729, Bxe_A0384, Bcep1808_0390, BPSL3153, Bamb_0329, Bphy_2773, Bcep18194_A3509, bglu_1g03170)
- thiG (Thiazole biosynthesis protein ThiG): 8 of 8 genomes (BMA2728, Bxe_A0385, Bcep1808_0391, BPSL3152, Bamb_0330, Bphy_2772, Bcep18194_A3510, bglu_1g03180)
- thiC (Thiamin biosynthesis protein ThiC): 8 of 8 genomes (BMA3090, Bxe_A1449, Bcep1808_1132, BPSL1290, Bamb_1105, Bphy_1518, Bcep18194_A4331, bglu_1g10430)
- thiE (Thiamin-phosphate pyrophosphorylase (EC 2.5.1.3)): 7 of 8 genomes (Bxe_A0386, Bcep1808_0392, BPSL3151, Bamb_0331, Bphy_2771, Bcep18194_A3511, bglu_1g03190)
- emrE (Multidrug resistance efflux transporter EmrE): 2 of 8 genomes (BPSS1111, bglu_2g17570)
